MNXR121517: thioglucosidase

Reaction: D-glucose + 2-phenyl-N-(sulfonatooxy)ethanimidothioic acid = gluconasturtiin + H2O
Mass and charge balanced.
Compounds:
- D-glucose (MNXM1364061; chebi:4167), C6H12O6, charge 0, SMILES OC[C@H]1OC(O)[C@H](O)[C@@H](O)[C@@H]1O
- 2-phenyl-N-(sulfonatooxy)ethanimidothioic acid (MNXM164097; metacycM:CPD-19508), C9H10NO4S2, charge -1, SMILES O=S(=O)([O-])O/N=C(\S)CCC1=CC=CC=C1
- gluconasturtiin (MNXM166006; metacycM:CPD-19507), C15H20NO9S2, charge -1, SMILES O=S(=O)([O-])O/N=C(/CCC1=CC=CC=C1)S[C@H]1O[C@@H](CO)[C@H](O)[C@@H](O)[C@@H]1O
- H2O (WATER; mnx:WATER), H2O, charge 0, SMILES [H]O[H]
EC numbers: 3.2.1.147 (thioglucosidase)

The same reaction in each source database:
- MetaCyc RXN-18227: gluconasturtiin + H2O => 2-phenyl-N-(sulfonatooxy)ethanimidothioic acid + D-glucopyranose
- ModelSEED rxn43363: H2O + 2-phenylethylglucosinolate = D-Glucose + 2-(2-phenylethyl)-thiohydroximate-O-sulfate
